Pathway figure: Dietary agents on the extrinsic and intrinsic pathways of apoptosis in prostate cancer
Paper: Apoptosis by dietary agents for prevention and treatment of prostate cancer. Naghma Khan, et al. Endocr Relat Cancer. ;17(1):R39-R52. PMC3064425, F2
Possible Homo sapiens genes, matched automatically to the figure's text: TNF, FAS, BAX, FADD, BID
Possible Mus musculus genes, matched automatically to the figure's text: Tnf, Fas, Bc1, Bax, Fadd, Bid

Caption: Effects of dietary agents on the extrinsic and intrinsic pathways of apoptosis in prostate cancer. The extrinsic pathway is triggered by death receptors and involves activation of the initiator caspase-8, which directly activates caspase-3 causing apoptosis. The intrinsic pathway is activated by different apoptotic stimuli that lead to release of cytochrome c from mitochondria and activation of caspase-9. This step can be inhibited by the anti-apoptotic members of the Bcl-2 family of apoptosis regulators. Cytochrome c interacts with APAF-1 and caspase-9 to promote the activation of caspase-3. Most dietary agents interfere with the key regulators of the apoptotic pathway.
